Targeting Female Hormone Receptors as Cervical Cancer Therapy
Targeting Female Hormone Receptors as Cervical Cancer Therapy. Sang-Hyuk Chung. Trends Endocrinol Metab. ;26(8):399-401. PMC4526440, F1

A gene(s) denoted as X that encodes for a secretory protein(s) is activated by ERα in stromal cells. The secretory protein activates a membrane receptor-mediated pathway in epithelial cells, which, in conjunction with E6 and E7, promotes initiation and progression of cervical cancer (CC). SERMs and receptor inhibitors could be effective in treating CC. It is proposed that E2-liganded ERα promotes the development of CIN, but the activated ERα in neoplastic epithelial cells inhibits further progression of CIN. BM, basement membrane.
